FAM241A (Homo sapiens): relations recorded in Comparative Toxicogenomics Database
Gene-to-gene relations here were derived automatically, often by joining two papers through a shared chemical. They need not mean that one gene acts on the other.

FAM241A has its expression controlled by INS [PMID 28628672]; NOG [PMID 27188386].
FAM241A is affected by 17alpha-ethynylestradiol [PMID 26865667]; 2,2',4,4'-Tetrabromodiphenyl ether [PMID 31173147]; 2,3,7,8-tetrachlorodibenzodioxine [PMID 20106945, 21632981, 26238291, 28922406, 29704546]; 3-isobutyl-1-methyl-7H-xanthine [PMID 28628672]; 4-\{[(5,5,8,8-tetramethyl-5,6,7,8-tetrahydronaphthalen-2-yl)carbonyl]amino\}benzoic acid [PMID 16982809]; Arsenic [PMID 25304211]; BKM120 [PMID 36139627]; CH-223191 [PMID 29704546]; N(alpha)-methyl-L-tryptophan [PMID 31054353]; Rosiglitazone [PMID 16982809]; S-(1,2-dichlorovinyl)-L-cysteine [PMID 35811015]; aflatoxin M1 [PMID 30928695]; all-trans-retinoic acid [PMID 21934132, 33167477]; aristolochic acid A [PMID 33212167]; avobenzone [PMID 31016361]; benzo[a]pyrene [PMID 21871943, 26238291, 27901495]; bis(2-ethylhexyl) phthalate [PMID 31163220]; bisphenol A [PMID 28628672]; bisphenol F [PMID 28628672]; cisplatin [PMID 27392435]; cobalt dichloride [PMID 19320972]; copper(II) sulfate [PMID 19549813]; crocidolite asbestos [PMID 18687144]; cyclosporin A [PMID 20106945, 21632981, 25562108, 27989131]; dexamethasone [PMID 25047013, 28628672].
FAM241A is affected by dorsomorphin [PMID 27188386]; doxorubicin [PMID 29803840]; entinostat [PMID 26272509, 27188386]; fenofibrate [PMID 25572481]; genistein [PMID 26865667]; indometacin [PMID 28628672]; kojic acid [PMID 16595896]; leflunomide [PMID 28988120]; lipopolysaccharide [PMID 35811015]; mercury dibromide [PMID 27188386]; methylmercury chloride [PMID 23179753, 26272509]; panobinostat [PMID 27188386]; paracetamol [PMID 21420995, 29067470, 33387578]; perfluorononanoic acid [PMID 32588087]; perfluorooctanoic acid [PMID 32588087]; phenylmercury acetate [PMID 26272509, 27188386]; quinolin-8-ol [PMID 21632981]; resorcinol [PMID 22623647]; sotorasib [PMID 36139627]; temozolomide [PMID 31758290]; trametinib [PMID 36139627]; trichostatin A [PMID 24935251, 28542535]; urethane [PMID 28818685]; valproic acid [PMID 19101580, 23179753, 24383497, 24935251, 25979313, 26272509 and 3 more]; vorinostat [PMID 27188386].